Reaction: all-trans-retinoate (MNXM1364381) [side 1] + pyruvate (MNXM23) [side 2] = all-trans-retinoate (MNXM1364381) [side 2] + pyruvate (MNXM23) [side 1]
Mass and charge balanced. Transport between compartments.
Compounds:
- all-trans-retinoate (MNXM1364381; chebi:35291), C20H27O2, charge -1, SMILES CC1=C(/C=C/C(C)=C/C=C/C(C)=C/C(=O)[O-])C(C)(C)CCC1
- pyruvate (MNXM23; chebi:15361), C3H3O3, charge -1, SMILES CC(=O)C(=O)[O-]

The same reaction in each source database:
- BiGG: Pyruvate [cytosol] + Retinoate [extracellular] = Pyruvate [extracellular] + Retinoate [cytosol]
- VMH: all-trans-retinoate [cytosol] + Pyruvate [extracellular] => Pyruvate [cytosol] + all-trans-retinoate [extracellular]

Names: Major Facilitator(MFS)
EC numbers: 2.A.1.13.1
Source identifiers: BiGG r2099, VMH r2099
MetaNetX MNXR106001
